# PyrR - Clostridiaceae

Organism: Clostridiaceae
Source: RegPrecise 3
Regulator type: RNA regulatory element
Genomes: Clostridium beijerincki NCIMB 8052 (10 genes); Clostridium perfringens ATCC 13124 (10 genes); Clostridium tetani E88 (3 genes); Clostridium acetobutylicum ATCC 824 (8 genes); Clostridium difficile 630 (9 genes); Clostridium sp. OhILAs (7 genes); Clostridium novyi NT (9 genes); Clostridium cellulolyticum H10 (9 genes); Clostridium botulinum A str. ATCC 3502 (12 genes); Clostridium kluyveri DSM 555 (11 genes); Clostridium bartlettii DSM 16795 (9 genes); Clostridium butyricum 5521 (12 genes); Clostridium hiranonis DSM 13275 (6 genes)

Regulated gene orthologs, most conserved first:
- pyrB (Aspartate carbamoyltransferase (EC 2.1.3.2)): 13 of 13 genomes (Cbei_1000, CPF_1387, CTC02384, CAC2654, CD0184, Clos_2188, NT01CX_0395, Ccel_0612, CBO3241, CKL_3361, CLOBAR_00677, CBY_2768, CLOHIR_00048)
- pyrF (Orotidine 5'-phosphate decarboxylase (EC 4.1.1.23)): 12 of 13 genomes (Cbei_1003, CPF_1384, CAC2652, CD3592, Clos_2193, NT01CX_0393, Ccel_0614, CBO3238, CKL_3358, CLOBAR_00209, CBY_2765, CLOHIR_02208)
- pyrK (Dihydroorotate dehydrogenase electron transfer subunit (EC 1.3.3.1)): 12 of 13 genomes (Cbei_1004, CPF_1383, CAC2651, CD0185, Clos_2192, NT01CX_0392, Ccel_0617, CBO3237, CKL_3357, CLOBAR_00676, CBY_2764, CLOHIR_00049)
- pyrD (Dihydroorotate dehydrogenase, catalytic subunit (EC 1.3.3.1)): 12 of 13 genomes (Cbei_1005, CPF_1382, CAC2650, CD0186, Clos_2191, NT01CX_0391, Ccel_0618, CBO3236, CKL_3356, CLOBAR_00675, CBY_2763, CLOHIR_00050)
- pyrP (Uracil permease): 11 of 13 genomes (Cbei_1715, CPF_1756, CTC01612, CAC2112, Clos_1951, NT01CX_0192, Ccel_0485, CBO1479, CKL_1200, CLOBAR_01468, CBY_3673)
- carA (Carbamoyl-phosphate synthase small chain (EC 6.3.5.5)): 10 of 13 genomes (Cbei_0028, CPF_2898, CAC2645, CD3591, NT01CX_0383, Ccel_0615, CKL_0649, CLOBAR_00210, CBY_2289, CLOHIR_02209)
- carB (Carbamoyl-phosphate synthase large chain (EC 6.3.5.5)): 10 of 13 genomes (Cbei_0029, CPF_2897, CAC2644, CD3590, NT01CX_0382, Ccel_0616, CKL_0650, CLOBAR_00211, CBY_2288, CLOHIR_02210)
- pyrE (Orotate phosphoribosyltransferase (EC 2.4.2.10)): 9 of 13 genomes (Cbei_1006, CPF_1381, CD0187, Clos_2190, NT01CX_0390, CBO3235, CKL_3355, CLOBAR_00674, CBY_2762)
- pyrC (Dihydroorotase (EC 3.5.2.3)): 8 of 13 genomes (Cbei_1002, CPF_1385, Clos_2194, NT01CX_0394, Ccel_0613, CBO3239, CKL_3359, CBY_2766)
- pyrI (Aspartate carbamoyltransferase regulatory chain (PyrI)): 5 of 13 genomes (Cbei_1001, CAC2653, CBO3240, CKL_3360, CBY_2767)
- pyrR (Uracil phosphoribosyltransferase (EC 2.4.2.9) / Pyrimidine operon regulatory protein PyrR): 5 of 13 genomes (CTC01613, Ccel_0611, CBO2821, CKL_1201, CLOBAR_01469)
- codB (Cytosine/purine/uracil/thiamine/allantoin permease family protein): 2 of 13 genomes (CBO2073, CBY_1339)
- codA (Cytosine deaminase (EC 3.5.4.1)): 2 of 13 genomes (CBO2072, CBY_1340)

Biological process: Pyrimidine metabolism
Effector: PyrR
Regulator family: RF00515
